Target: nuclear receptor binding SET domain protein 1
Class: enzyme
Family: Histone methyltransferases (HMTs)
Genes: human NSD1; mouse Nsd1; rat Nsd1

Ligands:
- compound 15a [PMID: 36642961] (inhibitor, inhibition; pIC50 6.2; human; PMID 36642961)